MNXR103294: PSSA2 hs 16 0 18 1

Reaction: Phosphatidylethanolamine (homo sapiens, C16:0, C18:1) (MNXM147589) + L-serine (MNXM737787) = Ps hs 16 0 18 1 (MNXM148480) + ethanolamine (MNXM218)
Not balanced or not checked.

The same reaction in each source database:
- BiGG PSSA2_hs_16_0_18_1 (PSSA2 hs 16 0 18 1): Ethanolamine + Ps hs 16 0 18 1[c] = L-Serine + Phosphatidylethanolamine (homo sapiens, C16:0, C18:1)
